Probable mRNA interferase HicA (hicA, b4532, UniProt P76106)

Organism: Escherichia coli K-12 MG1655
EC: 3.1.-.-
General function: RNA phosphodiester bond hydrolysis, endonucleolytic
Specific function: Toxic component of a toxin-antitoxin (TA) module. A probable translation-independent mRNA interferase. Overexpression causes cessation of cell growth and inhibits cell proliferation via inhibition of translation; this blockage is overcome (after 90 minutes) by subsequent expression of antitoxin HicB. Overexpression causes cleavage of a number of mRNAs and tmRNA, in a translation-independent fashion, suggesting this is an mRNA interferase.

Gene Ontology:
Function: endoribonuclease activity; mRNA binding; mRNA catabolic process; RNA phosphodiester bond hydrolysis, endonucleolytic